Organism: Shouchella clausii (strain KSM-K16) (Alkalihalobacillus clausii)

Sub-pathway: heme A from heme O
Step 1 of 1: Heme A synthase, gene ctaA (ABC2394), UniProt Q5WFD1, EC 1.17.99.9
  Fe(II)-heme o + 2 A + H2O => Fe(II)-heme a + 2 AH2 [RHEA:63388]
  Cofactors: heme b
  Location: Cell membrane; Multi-pass membrane protein
  Function: Catalyzes the conversion of heme O to heme A by two successive hydroxylations of the methyl group at C8. The first hydroxylation forms heme I, the second hydroxylation results in an unstable dihydroxymethyl group, which spontaneously dehydrates, resulting in the formyl group of heme A.
  Evidence for the pathway: by sequence model

Pathway: heme A biosynthesis (porphyrin-containing compound metabolism) in Shouchella clausii (strain KSM-K16) (Alkalihalobacillus clausii).
